Penicillin G (cpd03292) in ModelSEED biochemistry

formula C16H17N2O4S, charge -1, mass 333.0; SMILES CC1(C)S[C@@H]2[C@H](NC(=O)Cc3ccccc3)C(=O)N2[C@H]1C(=O)[O-]; InChIKey JGSARLDLIJGVTE-MBNYWOFBSA-M

Synonyms: (2S,5R,6R)-3,3-dimethyl-7-oxo-6-[(phenylacetyl)amino]-4-thia-1-azabicyclo[3.2.0]heptane-2-carboxylate; 2,2-dimethyl-6beta-(phenylacetamido)penam-3alpha-carboxylate; Benzylpenicillin; benzylpenicillin

KEGG C05551; MetaCyc PENICILLIN-G; ChEBI 51354; BiGG peng

Formed in:
- PACT + 6-Aminopenicillanate => H2O + Penicillin G (rxn02871, EC 3.5.1.11)
- H2O + Phenylacetyl-CoA + Isopenicillin N <=> CoA + H+ + L-2-Aminoadipate + Penicillin G (rxn03325, EC 2.3.1.164)
- Substituted beta-amino acid <=> H2O + Penicillin G (rxn06650)
- H+ + Benzylpenicilloic acid => H2O + Penicillin G (rxn11599, EC 3.5.2.6)
- H+ [outside] + Penicillin G [inside] <=> H+ [inside] + Penicillin G [outside] (rxn30512)
- Phenylacetyl-CoA + 6-Aminopenicillanate <=> CoA + Penicillin G (rxn47608)
Consumed in:
- H2O + Penicillin G <=> H+ + 6-Aminopenicillanate + Phenylacetic acid (rxn39443)
- Phenoxyacetate + Penicillin G <=> Penicillin V + Phenylacetic acid (rxn47602)